EC 1.1.1.n11: succinic semialdehyde reductase

Reaction catalysed:
- 4-hydroxybutanoate + NADP(+) = succinate semialdehyde + NADPH + H(+)
Class: Oxidoreductases (EC 1.-.-.-) > Acting on the CH-OH group of donors (EC 1.1.-.-) > With NAD(+) or NADP(+) as acceptor (EC 1.1.1.-)
Rhea reactions: 4-hydroxybutanoate + NADP(+) = succinate semialdehyde + NADPH + H(+) (RHEA:26381)

Swiss-Prot proteins (5 in 4 organisms):
- Arabidopsis thaliana (Mouse-ear cress): GLYR1 (Q9LSV0), GLYR2 (F4I907)
- Homo sapiens (Human): AKR7A2 (O43488)
- Mus musculus (Mouse): Akr7a2 (Q8CG76)
- Rattus norvegicus (Rat): Akr7a2 (Q8CG45)
